A lipid-related gene of Macaca mulatta (LIPID MAPS Proteome Database).

Similarity: Contains fibrinogen C-terminal domain.
KEGG pathways: ECM-receptor interaction; Focal adhesion; MicroRNAs in cancer; PI3K-Akt signaling pathway
GO process: associative learning (IEA); extracellular matrix organization (IEA); locomotory exploration behavior (IEA); long-term synaptic potentiation (IEA); negative regulation of axon extension involved in regeneration (IEA); negative regulation of cell-cell adhesion (IEA); negative regulation of synaptic transmission (IEA); neuromuscular process controlling balance (IEA); neuron cell-cell adhesion (IEA); positive regulation of synaptic transmission, glutamatergic (IEA); positive regulation of transmission of nerve impulse (IEA); synapse organization (IEA); telencephalon cell migration (IEA)
GO component: cell surface (IEA); cytoplasm (IEA); membrane raft (IEA); nucleus (IEA); perineuronal net (IEA); proteinaceous extracellular matrix (IEA)
Domains: EGF-like domain, extracellular; EGF-like, conserved site; Fibrinogen, alpha/beta/gamma chain, C-terminal globular domain; Fibrinogen, alpha/beta/gamma chain, C-terminal globular, subdomain 1; Fibrinogen, alpha/beta/gamma chain, C-terminal globular, subdomain 2; Fibronectin type III; Immunoglobulin-like fold

This is TNR, tenascin R (Macaca mulatta).